MNXR129350: UMP/CMP kinase

Reaction: CMP (MNXM1103302) + ITP (MNXM1103428) = IDP (MNXM1104559) + CDP
Not balanced or not checked.
Compounds:
- CMP (MNXM1103302; chebi:60377), C9H12N3O8P, charge -2, SMILES NC1=NC(=O)N([C@@H]2O[C@H](COP(=O)([O-])[O-])[C@@H](O)[C@H]2O)C=C1
- ITP (MNXM1103428; chebi:61402), C10H11N4O14P3, charge -4, SMILES O=C1NC=NC2=C1N=CN2[C@@H]1O[C@H](COP(=O)([O-])OP(=O)([O-])OP(=O)([O-])[O-])[C@@H](O)[C@H]1O
- IDP (MNXM1104559; chebi:58280), C10H11N4O11P2, charge -3, SMILES O=C1NC=NC2=C1N=CN2[C@@H]1O[C@H](COP(=O)([O-])OP(=O)([O-])[O-])[C@@H](O)[C@H]1O
- CDP (named as in the source reaction)
EC numbers: 2.7.4.14 (UMP/CMP kinase)

The same reaction in each source database:
- SABIO-RK 10004: CMP + ITP = IDP + CDP
